# Caldiamide sodium (USAN)
KEGG drug D03316

## Properties
  Formula: C16H26N5O8. Ca. Na. xH2O

## Efficacy
  Pharmaceutic aid

## Cross-references
  CAS: 122760-91-2
  PubChem: 47205828
  LigandBox: D03316
